PSMB6: pathway-derived functional interactions
Reactome functional interaction network. Organism: Homo sapiens.

- PSMB6 acts on [catalysis] AMER1, ANAPC1, ANAPC10, ANAPC11, ANAPC15, ANAPC16, ANAPC2, ANAPC4, ANAPC5, ANAPC7, APC, APOBEC3G, AURKA, AURKB, AXIN1, AXIN2, BIRC2, BIRC3, BTRC, BUB1B, BUB3, CCDC22, CCND1, CCNE1, CCNE2, CD4, CD40, CD40LG, CDC16, CDC20, CDC23, CDC25A, CDC26, CDC27, CDC6, CDK1, CDK2, CDKN1A, CDKN1B, CFTR, CKS1B, COMMD1, COP1, CRY1, CRY2, CSNK1A1, CTNNB1, CUL1, CUL2, CUL3, CUL5, DVL1, DVL2, DVL3, EGLN1, EGLN3, ELOB, ELOC, EPAS1, FBXL7, FBXO5, FZR1, GLI1, GLI2, GLI3, GMNN, GSK3B, GTSE1, HECW1, HIF1A, HIF3A, HIVEP3, HNRNPD, ITCH, KLHL12, LIMD1, LTA, LTB, LTBR, MAD2L1, MAP3K14, MAPK6, NF1, NFE2L2, NFKB1, NFKB2, NFKBIA, NFKBIB, NFKBIE, NOTCH4, NUMB, OAZ1, OAZ2, OAZ3, ODC1, ORC1, PAK2, PER1, PER2, PLK1, PRICKLE1, PTEN, PTTG1, RB1, RBX1, REL, RELA, RELB, RNF146, ROBO3, RPS27A, RUNX2, RUNX3, SHH, SKP1, SKP2, SMURF2, SPOP, SPRED1, SUFU, TNF, TNFRSF11A, TNFRSF12A, TNFRSF13C, TNFRSF1B, TNFSF11, TNFSF12, TNFSF13B, TNFSF14, TNKS, TNKS2, TP53, TP73, TRAF2, TRAF3, UBA52, UBB, UBC, UBE2C, UBE2D1, UBE2E1, UBE2S, UBXN7, VHL, WWP1, ZSWIM8.
- PSMB6 is functionally linked, without direction, to [same complex, shared input] ADRM1, NEDD8, NUB1, POMP, PSMA1, PSMA2, PSMA3, PSMA4, PSMA5, PSMA6, PSMA7, PSMA8, PSMB1, PSMB10, PSMB11, PSMB2, PSMB3, PSMB4, PSMB5, PSMB7, PSMB8, PSMB9, PSMC1, PSMC2, PSMC3, PSMC4, PSMC5, PSMC6, PSMD1, PSMD11, PSMD12, PSMD13, PSMD14, PSMD2, PSMD3, PSMD6, PSMD7, PSMD8, PSME1, PSME2, PSME3, PSME4, PSMF1, PSMG1, PSMG2, RIPPLY2, SEM1, TBX6, UBD, UCHL5, USP14.
- PSMB6 is functionally linked, without direction, to [shared input] PAAF1, PSMD10, PSMD4, PSMD5, PSMG3, PSMG4.